A KEGG ortholog group

Reactions catalysed:
* Toluene-4-sulfonate + Oxygen + NADH + H+ <=> 4-Sulfobenzyl alcohol + NAD+ + H2O (R05281)

Pathways:
* Toluene degradation (map00623)
* Microbial metabolism in diverse environments (map01120)
* Degradation of aromatic compounds (map01220)

The ortholog described above: p-toluenesulfonate methyl-monooxygenase oxygenase component TsaM
KEGG ortholog K15768
Symbol: tsaM
EC: 1.14.13.-

Cross-references:
* COG: COG5749

References:
* Junker F et al. Characterization of the p-toluenesulfonate operon tsaMBCD and tsaR in Comamonas testosteroni T-2. J Bacteriol 179:919-27 (1997) PMID:9006050
* Tralau T et al. Map of the IncP1beta plasmid pTSA encoding the widespread genes (tsa) for p-toluenesulfonate degradation in Comamonas testosteroni T-2. Appl Environ Microbiol 67:1508-16 (2001) doi:10.1128/AEM.67.4.1508-1516.2001
